Organism: Bacillus subtilis (strain 168)

Member: D-alanine--D-alanyl carrier protein ligase, gene dltA (BSU38500), UniProt P39581, EC 6.2.1.54
  holo-[D-alanyl-carrier protein] + D-alanine + ATP = D-alanyl-[D-alanyl-carrier protein] + AMP + diphosphate [RHEA:55132]
  Location: Cytoplasm
  Function: Catalyzes the first step in the D-alanylation of lipoteichoic acid (LTA), the activation of D-alanine and its transfer onto the D-alanyl carrier protein (Dcp) DltC. In an ATP-dependent two-step reaction, forms a high energy D-alanyl-AMP intermediate, followed by transfer of the D-alanyl residue as a thiol ester to the phosphopantheinyl prosthetic group of the Dcp. D-alanylation of LTA plays an important role in modulating the properties of the cell wall in Gram-positive bacteria, influencing the net charge of the cell wall.
  Evidence for the pathway: experimental (PMID:7797557)
Member: Teichoic acid D-alanyltransferase, gene dltB (BSU38510), UniProt P39580, EC 2.3.1.-
  Location: Cell membrane; Multi-pass membrane protein
  Function: O-acyltransferase that catalyzes D-alanylation of both teichoic acid and lipoteichoic acid (LTA) (PubMed:30283133). D-alanylation of LTA plays an important role in modulating the properties of the cell wall in Gram-positive bacteria, influencing the net charge of the cell wall (PubMed:7797557). Catalyzes D-alanylation from DltC carrier protein (PubMed:30283133).
  Evidence for the pathway: curator inference (PMID:7797557)
Member: D-alanyl carrier protein, gene dltC (BSU38520), UniProt P39579
  Location: Cytoplasm
  Function: Carrier protein involved in the D-alanylation of lipoteichoic acid (LTA). The loading of thioester-linked D-alanine onto DltC is catalyzed by D-alanine--D-alanyl carrier protein ligase DltA. The DltC-carried D-alanyl group is further transferred to cell membrane phosphatidylglycerol (PG) by forming an ester bond, probably catalyzed by DltD. D-alanylation of LTA plays an important role in modulating the properties of the cell wall in Gram-positive bacteria, influencing the net charge of the cell wall.
  Evidence for the pathway: curator inference (PMID:7797557)
Member: Protein DltD, gene dltD (BSU38530), UniProt P39578
  Location: Cell membrane; Single-pass type II membrane protein; Extracellular side
  Function: Involved in the D-alanylation of lipoteichoic acid (LTA). Could be responsible for the transfer of DltC-carried D-alanyl groups to cell membrane phosphatidylglycerol (PG), or alternatively of D-alanine residues from D-Ala-undecaprenol phosphate to the poly(glycerophosphate) chains of LTA. D-alanylation of LTA plays an important role in modulating the properties of the cell wall in Gram-positive bacteria, influencing the net charge of the cell wall.
  Evidence for the pathway: curator inference (PMID:7797557)
Member: Lipoteichoic acid synthase 1, gene ltaS1 (BSU07260), UniProt Q797B3, EC 2.7.8.-
  Location: Cell membrane; Multi-pass membrane protein. [Processed glycerol phosphate lipoteichoic acid synthase 1]: Secreted
  Function: Catalyzes the polymerization of lipoteichoic acid (LTA) polyglycerol phosphate, a reaction that presumably uses phosphatidylglycerol (PG) as substrate.
Member: Lipoteichoic acid synthase 2, gene ltaS2 (BSU07710), UniProt O34952, EC 2.7.8.-
  Location: Cell membrane; Multi-pass membrane protein. [Processed glycerol phosphate lipoteichoic acid synthase 2]: Secreted
  Function: Catalyzes the polymerization of lipoteichoic acid (LTA) polyglycerol phosphate, a reaction that presumably uses phosphatidylglycerol (PG) as substrate.

Pathway: lipoteichoic acid biosynthesis (cell wall biogenesis) in Bacillus subtilis (strain 168).
